Thiamine diphosphate biosynthesis in Staphylococcus aureus (strain USA300)

Class: Cofactor biosynthesis

Member: Aminopyrimidine aminohydrolase, gene tenA (SAUSA300_2050), UniProt Q2FF32, EC 3.5.99.2
  4-amino-5-aminomethyl-2-methylpyrimidine + H2O = 4-amino-5-hydroxymethyl-2-methylpyrimidine + NH4(+) [RHEA:31799]
  thiamine + H2O = 5-(2-hydroxyethyl)-4-methylthiazole + 4-amino-5-hydroxymethyl-2-methylpyrimidine + H(+) [RHEA:17509]
  Function: Catalyzes an amino-pyrimidine hydrolysis reaction at the C5' of the pyrimidine moiety of thiamine compounds, a reaction that is part of a thiamine salvage pathway. Thus, catalyzes the conversion of 4-amino-5-aminomethyl-2-methylpyrimidine to 4-amino-5-hydroxymethyl-2-methylpyrimidine (HMP). Is also able to catalyze the hydrolytic cleavage of thiamine; however, this thiaminase activity may not be physiologically relevant. Therefore, is probably involved in the regeneration of the thiamine pyrimidine from thiamine degraded products present in the environment, rather than in thiamine degradation.
  Evidence for the pathway: by similarity
Member: Probable tRNA sulfurtransferase, gene thiI (SAUSA300_1661), UniProt Q2FG23, EC 2.8.1.4
  [ThiI sulfur-carrier protein]-S-sulfanyl-L-cysteine + a uridine in tRNA + 2 reduced [2Fe-2S]-[ferredoxin] + ATP + H(+) = [ThiI sulfur-carrier protein]-L-cysteine + a 4-thiouridine in tRNA + 2 oxidized [2Fe-2S]-[ferredoxin] + AMP + diphosphate [RHEA:24176]
  [ThiS sulfur-carrier protein]-C-terminal Gly-Gly-AMP + S-sulfanyl-L-cysteinyl-[cysteine desulfurase] + AH2 = [ThiS sulfur-carrier protein]-C-terminal-Gly-aminoethanethioate + L-cysteinyl-[cysteine desulfurase] + A + AMP + 2 H(+) [RHEA:43340]
  Location: Cytoplasm
  Function: Catalyzes the ATP-dependent transfer of a sulfur to tRNA to produce 4-thiouridine in position 8 of tRNAs, which functions as a near-UV photosensor. Also catalyzes the transfer of sulfur to the sulfur carrier protein ThiS, forming ThiS-thiocarboxylate. This is a step in the synthesis of thiazole, in the thiamine biosynthesis pathway. The sulfur is donated as persulfide by IscS.
  Evidence for the pathway: by sequence model

Sub-pathway: 4-methyl-5-(2-phosphoethyl)-thiazole from 5-(2-hydroxyethyl)-4-methylthiazole
Step 1 of 1: Hydroxyethylthiazole kinase, gene thiM (SAUSA300_2048), UniProt Q2FF34, EC 2.7.1.50
  5-(2-hydroxyethyl)-4-methylthiazole + ATP = 4-methyl-5-(2-phosphooxyethyl)-thiazole + ADP + H(+) [RHEA:24212]
  Cofactors: Mg(2+)
  Function: Catalyzes the phosphorylation of the hydroxyl group of 4-methyl-5-beta-hydroxyethylthiazole (THZ).
  Evidence for the pathway: by sequence model

Sub-pathway: thiamine phosphate from 4-amino-2-methyl-5-diphosphomethylpyrimidine and 4-methyl-5-(2-phosphoethyl)-thiazole
Step 1 of 1: Thiamine-phosphate synthase, gene thiE (SAUSA300_2047), UniProt Q2FF35, EC 2.5.1.3
  2-[(2R,5Z)-2-carboxy-4-methylthiazol-5(2H)-ylidene]ethyl phosphate + 4-amino-2-methyl-5-(diphosphooxymethyl)pyrimidine + 2 H(+) = thiamine phosphate + CO2 + diphosphate [RHEA:47844]
  2-(2-carboxy-4-methylthiazol-5-yl)ethyl phosphate + 4-amino-2-methyl-5-(diphosphooxymethyl)pyrimidine + 2 H(+) = thiamine phosphate + CO2 + diphosphate [RHEA:47848]
  4-methyl-5-(2-phosphooxyethyl)-thiazole + 4-amino-2-methyl-5-(diphosphooxymethyl)pyrimidine + H(+) = thiamine phosphate + diphosphate [RHEA:22328]
  Cofactors: Mg(2+)
  Evidence for the pathway: by sequence model
